L-valine biosynthesis in Yersinia pestis bv. Antiqua (strain Nepal516)

Class: Amino-acid biosynthesis

Sub-pathway: L-valine from pyruvate
Step 2 of 4: Ketol-acid reductoisomerase (NADP(+)), gene ilvC (YPN_0077), UniProt Q1CNM0, EC 1.1.1.86
  (2R)-2,3-dihydroxy-3-methylbutanoate + NADP(+) = (2S)-2-acetolactate + NADPH + H(+) [RHEA:22068]
  (2R,3R)-2,3-dihydroxy-3-methylpentanoate + NADP(+) = (S)-2-ethyl-2-hydroxy-3-oxobutanoate + NADPH + H(+) [RHEA:13493]
  Cofactors: Mg(2+)
  Evidence for the pathway: by sequence model
Step 3 of 4: Dihydroxy-acid dehydratase, gene ilvD (YPN_0069), UniProt Q1CNM8, EC 4.2.1.9
  (2R)-2,3-dihydroxy-3-methylbutanoate => 3-methyl-2-oxobutanoate + H2O [RHEA:24809]
  (2R,3R)-2,3-dihydroxy-3-methylpentanoate => (S)-3-methyl-2-oxopentanoate + H2O [RHEA:27694]
  Cofactors: [2Fe-2S] cluster, Mg(2+)
  Evidence for the pathway: by sequence model
